Curated chemical-gene interactions, Comparative Toxicogenomics Database
Organism: Homo sapiens

Interactions in context:
- the compound binds to and results in increased activity of NR1I2 protein (PMID 33049310)

Compound: chloromethyl methyl ether (MeSH C073317)
